Organism: Mus musculus
Source: CORUM 5.0

Subunits:
1. Grin2b
2. Grin3a

Complex: NMDA receptor complex (Grin2b, Grin3a)